Plasma membrane calcium-transporting ATPase 4 (gene ATP2B4, UniProt P23634, HMDBP01347, locus 1q32.1); also called Matrix-remodeling-associated protein 1, PMCA4, Plasma membrane calcium ATPase isoform 4, Plasma membrane calcium pump isoform 4, SubName: ATPase, Ca++ transporting, plasma membrane 4, isoform CRA_a

Organism: Homo sapiens
EC: 7.2.2.10
Location: Cell membrane; Cytoplasmic; Multi-pass membrane protein
General function: Involved in ATP binding
Specific function: This magnesium-dependent enzyme catalyzes the hydrolysis of ATP coupled with the transport of calcium out of the cell.
Domains: Hydrolase (PF00702), E1-E2_ATPase (PF00122), ATP_Ca_trans_C (PF12424), Cation_ATPase_C (PF00689), Cation_ATPase_N (PF00690)

Pathways
Calcium signaling pathway (map04020); Pancreatic secretion (map04972); Salivary secretion (map04970)

Associated metabolites
Calcium; Magnesium; Adenosine triphosphate; ADP; Phosphate; Water

Gene Ontology
Biological process: neural retina development; blood coagulation; ATP biosynthetic process
Cellular component: integral to plasma membrane
Component: membrane; cell part
Function: catalytic activity; transmembrane transporter activity; substrate-specific transmembrane transporter activity; ion transmembrane transporter activity; cation transmembrane transporter activity; inorganic cation transmembrane transporter activity; calcium-transporting atpase activity; calcium ion transmembrane transporter activity; di-, tri-valent inorganic cation transmembrane transporter activity; atpase activity, coupled to transmembrane movement of ions; atpase activity, coupled to transmembrane movement of ions, phosphorylative mechanism; hydrolase activity, acting on acid anhydrides, catalyzing transmembrane movement of substances; hydrolase activity, acting on acid anhydrides; nucleoside binding; purine nucleoside binding; adenyl nucleotide binding; adenyl ribonucleotide binding; atp binding; transporter activity; binding; hydrolase activity
Molecular function: metal ion binding; calcium-transporting ATPase activity; ATP binding
Process: divalent metal ion transport; nucleobase, nucleoside, nucleotide and nucleic acid metabolic process; di-, tri-valent inorganic cation transport; cellular nitrogen compound metabolic process; nucleobase, nucleoside and nucleotide metabolic process; nitrogen compound metabolic process; nucleoside phosphate metabolic process; metabolic process; atp biosynthetic process; nucleotide metabolic process; calcium ion transport; cation transport; transport; purine ribonucleoside triphosphate biosynthetic process; purine nucleoside triphosphate biosynthetic process; ion transport; purine nucleotide biosynthetic process; purine nucleotide metabolic process; establishment of localization

References
PMID 15489334, PMID 16710414, PMID 17974005, PMID 8245032, PMID 7989379, PMID 2137451, PMID 1531651, PMID 8700162, PMID 2963820, PMID 2966397, PMID 10493800